Pathway figure: Intracellular and intercellular iron trafficking in the tumor microenvironment
Paper: Iron and cancer: 2020 Vision. Suzy V. Torti, et al. Cancer Res. ;80(24):5435-5448. PMC8118237, F1
Automatic matches of the figure's words to Homo sapiens gene names (unchecked): IFNG, SLC7A11, CD44, IL6, FLVCR2, PROM2
Automatic matches of the figure's words to Mus musculus gene names (unchecked): Ifng, Slc7a11, Cd44, Il6, Flvcr2, Prom2

Caption: Intracellular trafficking: Plasma membrane proteins involved in iron uptake are heme transporters FLVCR2 and HRG1; lipocalin 2 receptor LCN2R (also called 24p3R), which binds a lipocalin 2-siderophore-iron complex; DMT1 (which is also involved in endosomal iron efflux), which transports Fe2+; CD44, which binds an iron-hyaluronate complex; and TFR1, which binds diferric transferrin. Iron taken up by these pathways is delivered to a pool of redox-active iron termed the labile iron pool to supply iron to iron-containing proteins. The chaperone PCBP1 delivers iron to ferritin and LOX15, among other targets. Ferritin stores excess iron in a non-toxic bioavailable form. Iron in ferritin can also be redistributed following binding to NCOA4 and lysosomal degradation (ferritinophagy), or ferritin-bound iron can be effluxed from the cell via a multivesicular body (MVB)/exosome pathway. The major route of iron efflux is ferroportin (FPN), which is degraded by the secreted peptide hepcidin. Iron participates in producing the oxidized membrane lipids that mediate ferroptotic cell death. Ferroptosis inducers disable endogenous pathways that reduce oxidized lipids, including the peroxidase GPX4 and the cystine/glutamate antiporter SLC7A11. Intercellular trafficking: Pro-tumorigenic effects are mediated by tumor-associated macrophages, which provide iron to tumor cells, as well as by tumor-associated fibroblasts (TAFs). TAFs express the iron-dependent enzyme lysyl hydroxylase 2 (LH2) an enzyme that enhances matrix stiffness; TAFs also secrete IL6, which upregulates hepcidin, degrades ferroportin, and limits iron efflux from tumor cells. Anti-tumorigenic effects are exerted by PD-L1-stimulated CD8+ T cells, which promote ferroptosis by secreting interferon gamma and inhibiting SLC7A11. Excess exogenous iron resulting from hemolysis or provided by iron-containing nanoparticles can trigger a shift of M2-type tumor associated macrophages to a tumoricidal M1 phenotype. Note that this figure consolidates findings from multiple different tumor types; not all pathways are operant in all cancers.
